Text mining of the figure suggests these Homo sapiens genes: TLR4, TYK2, STAT2, LZTR1, MAVS, TLR8, TLR7, TLR3, TIRAP, IRF3, MYD88

Caption: Evasion and inhibition of respiratory virus-induced IFN-I signaling. Many respiratory viruses can inhibit and modulate their detection using diverse strategies, thereby inhibiting the IFN-I production. Circular boxes in black background represent the viral protein involved in the pathway inhibition. Abbreviations: NS: nonstructural protein; V: V protein; C: C protein; SH: small hydrophobic protein.
Paper: Human Type I Interferon Antiviral Effects in Respiratory and Reemerging Viral Infections. Patricio L. Acosta, et al. J Immunol Res. 2020;2020:1372494. PMC7231083, F3
Pathway figure: Evasion and inhibition of respiratory virus-induced IFN-I signaling
